Reaction: [(1->4)-beta-D-glucosyl](n) (MNXM1088770) + GDP-alpha-D-glucose (MNXM731345) = [(1->4)-beta-D-glucosyl](n+1) (MNXM1088771) + GDP (MNXM1103285)
Not balanced or not checked.

The same reaction in each source database:
- Rhea: [(1->4)-beta-D-glucosyl](n) + GDP-alpha-D-glucose = [(1->4)-beta-D-glucosyl](n+1) + GDP + H(+)

Names: cellulose synthase (GDP-forming)
EC numbers: 2.4.1.29 (cellulose synthase (GDP-forming))
Source identifiers: Rhea 17797
MetaNetX MNXR165905
